microRNA: hsa-miR-1301-3p
Species: Homo sapiens
Database: miRTarBase
Content: experimentally tested microRNA to target interactions; genes are those of the organism named

Repressed targets with strong evidence (5):
- CCND1 (cyclin D1): Immunohistochemistry (IHC), Luciferase reporter assay, qRT-PCR, Western blotting; PMID 33987098
- STAT3 (signal transducer and activator of transcription 3): Luciferase reporter assay, Western blotting (site gaacGGaAGCTGCAg); PMID 33984882
- RHEB (Ras homolog, mTORC1 binding): Luciferase reporter assay, Western blotting, Immunoprecipitaion (IP), qRT-PCR, In situ hybridization; PMID 32547198
- MYLK (myosin light chain kinase): HITS-CLIP, luciferasereporterassay, westernblotting, qrt-pcr; PMID 32547198
- SIRT1 (sirtuin 1): Immunohistochemistry (IHC), Luciferase reporter assay, qRT-PCR, Western blotting (site GAGAUCAACUUUCUCAGCUGCAA); PMID 33987098

Weak evidence from CLASH, PMID 23622248 (110):
CHN1 ADCY3 USP28 PARP1 SKIC8 IMPDH1 TMEM41A SPTBN1 VDAC1 ZCCHC24 CYB5D1 RANGAP1 HMGA1 PREP HMGCS1 MT-CO1 COL6A1 MDH2 ANXA11 CEP20 PKM CCNH NOP2 TMPO HDGF
CDIP1 BCL2L13 ZCCHC14 RPL35A INPP4A RPS5 CFAP36 H2AC20 ATXN7L3B NUP133 RPS2 TSR2 ASPNAT FECH DLST ATXN2L CAND1 UBE2J2 TP53BP2 WNT3 TRRAP ATP5PF POLR3H PEF1 TXN
ZNF816 RPA1 SON NONO GNG10 ATP5F1A HDLBP CELF1 YWHAB PARL SEPHS2 SSRP1 RAD23B BICD2 CDK5RAP2 ZMIZ1 SPECC1L DCTD HIF1AN RBM42 CORO1C POLB GLI3 EBNA1BP2 RPL3
FKBP8 TXNL4A B4GALT7 SKP1 VCP MT-CYB BLCAP BIRC5 CD276 TUT1 CEP104 SYNGR1 CREBBP DNAAF5 ADD2 WDFY1 MRPL10 NUTF2 MINK1 DYNC1I2 VIM COCH ARIH2 SYNJ2 HASPIN
TNXB NCOR1 COPE CFL1 UBA1 HIGD1A ALDOA CCT3 KMT2E MICALL1

Weak evidence from HITS-CLIP, PMID 19536157 (6):
SLC25A26, KIAA1958, FAM13A, RUNDC3B, RAB40A, WIPF2

Weak evidence from HITS-CLIP, PMID 21572407 (1):
- XPO5 (exportin 5)

Weak evidence from HITS-CLIP, PMID 23313552 (4):
- ADCY9 (adenylate cyclase 9)
- PURB (purine rich element binding protein B)
- RPS24 (ribosomal protein S24)
- TFRC (transferrin receptor)

Weak evidence from HITS-CLIP, PMID 23824327 (12):
CTBS FAM9C GLUL MRS2 NPTXR POFUT4 POTED RUVBL2 SCYL3 SPIDR TULP4 ZNF25

Weak evidence from HITS-CLIP, PMID 27418678 (1):
ACER3

Weak evidence from PAR-CLIP, PMID 20371350 (9):
CPEB3 LBR LMNB1 NBPF12 SCAMP2 SLC28A1 TSC22D2 ZNF333 ZNF680

Weak evidence from PAR-CLIP, PMID 21572407 (22):
- ACVR2B (activin A receptor type 2B)
- ARGLU1 (arginine and glutamate rich 1)
- ASB6 (ankyrin repeat and SOCS box containing 6)
- ATP13A3 (ATPase 13A3)
- CDCA4 (cell division cycle associated 4)
- DROSHA (drosha ribonuclease III)
- DUSP14 (dual specificity phosphatase 14)
- EDEM1 (ER degradation enhancing alpha-mannosidase like protein 1)
- EFCAB14 (EF-hand calcium binding domain 14)
- FOXC1 (forkhead box C1)
- KMT2D (lysine methyltransferase 2D)
- LIPA (lipase A, lysosomal acid type)
- PAIP1 (poly(A) binding protein interacting protein 1)
- RAB10 (RAB10, member RAS oncogene family)
- RHEBP1 (RHEB pseudogene 1)
- SC5D (sterol-C5-desaturase)
- SLAIN2 (SLAIN family member 2)
- YAF2 (YY1 associated factor 2)
- YIPF6 (Yip1 domain family member 6)
- ZBTB18 (zinc finger and BTB domain containing 18)
- ZNF410 (zinc finger protein 410)
- ZNF507 (zinc finger protein 507)

Weak evidence from PAR-CLIP, PMID 22012620 (5):
DST, DYRK2, KLRD1, MAGI2, SKIL

Weak evidence from PAR-CLIP, PMID 22100165 (1):
TRIOBP

Weak evidence from PAR-CLIP, PMID 23446348 (6):
- KIF23 (kinesin family member 23)
- MBNL1 (muscleblind like splicing regulator 1)
- PAWR (pro-apoptotic WT1 regulator)
- PHF19 (PHD finger protein 19)
- PLK1 (polo like kinase 1)
- SESN2 (sestrin 2)

Weak evidence from PAR-CLIP, PMID 23592263 (8):
ARL14EP, GOLGA8B, HLA-B, ITPRIP, RFTN2, SEMA6A, TMED10, ZNF639

Weak evidence from PAR-CLIP, PMID 23708386 (1):
- CTRC (chymotrypsin C)

Weak evidence from PAR-CLIP, PMID 24398324 (4):
- ABCF2 (ATP binding cassette subfamily F member 2)
- CAB39 (calcium binding protein 39)
- CSNK1G3 (casein kinase 1 gamma 3)
- PLEKHF2 (pleckstrin homology and FYVE domain containing 2)

Weak evidence from PAR-CLIP, PMID 26701625 (7):
LARP1 MICOS10-NBL1 MAFK COL1A1 RASSF4 NBL1 WBP2

Weak evidence from PAR-CLIP, PMID 27292025 (1):
- KMT2A (lysine methyltransferase 2A)
